Kinetic measurements of one enzymatic reaction
Homo sapiens: enzyme, MTOR (P42345), RPTOR (Q8N122), AKT1S1 (Q96B36), AKT1 (P31749), AKT1S1 (Q96B36), MTOR (P42345), RPTOR (Q8N122). Source: Quantification of the effect of amino acids on an integrated mTOR and insulin signaling pathway (PMID 19756306).
  forward direction; activated by Akt; Hill coefficient(Amino acid) 0.8, concentration(Akt) 2e-11 M, S_half(Amino acid) 2e-10 M, rate const. 0.1667 s^-1

Reaction: Phosphate + mTOR_Raptor_PRAS40 <-> mTOR_Raptor + PRAS40p (SABIO-RK)